Caption: The precursors of sphingomyelin are synthesized in the endoplasmic reticulum with subsequent transfer of ceramide to the Golgi apparatus, the site of the final step in sphingomyelin biosynthesis. The targets for the sphingomyelin inhibitors myriocin and fumonsin B1 are indicated, as well as, the site of enzymatic deficiency of LY-B cells.
Paper: Inclusion Biogenesis and Reactivation of Persistent Chlamydia trachomatis Requires Host Cell Sphingolipid Biosynthesis. D. Kesley Robertson, et al. PLoS Pathog. 2009 Nov;5(11):e1000664. PMC2774160, F1
Pathway figure: Inclusion Biogenesis and Reactivation of Persistent Chlamydia trachomatis Requires Host Cell Sphingolipid Biosynthesis
